Protein: tif225
Species: Schizosaccharomyces pombe
Database: Gene Ontology annotations (PomBase)
Regulator gene: SPAC8C9.15c, translation initiation factor eIF2B epsilon subunit tif225

Targets (1):
- tif211 (SPAC3G9.09c), translation initiation factor eIF2 subunit alpha: target of guanyl-nucleotide exchange factor activity, experiment, during or as part of positive regulation of cytoplasmic translational initiation, PMID 27627185
